Target: ZNF8
Organism: Homo sapiens
Identifier: P17098
Protein name: Zinc finger protein 8

Regulation collected from pathway and interaction resources:
- ATM (Serine-protein kinase ATM) acts on ZNF8 [SPIKE; PMID 17525332]
- Transcription factors without a cited paper, each regulates transcription of ZNF8: STAT1 [HOCOMOCO, KEGG, PAZAR, DoRothEA confidence A]
- Binding partners, no direction known: SMAD1 [HINT, HPRD, InnateDB; PMID 12370310, 15231748]

Intercellular roles and location: intracellular